SynGO synapse annotation of Tnik
GO-CAM causal activity model. Organism: Mus musculus.
Rationale: Fig. 2J, GluA1 is reduced in the PSD lysates of TNiK-/- mice. Literal: "In PSD extracts from hippocampal slices...of TNiK-/- mice, a decrease in AMPAR GluA1 levels (35%, p <0.05; Fig. 2J) was observed." Fig 3, Alteration in the glutamategic hippocampal CA1 region synaptic physiology in TNIK KO mice. Literal: "Since these data show biochemical interactions between TNiK and glutamate receptors, we examined excitatory and inhibitory synaptic transmission and synaptic plasticity in the hippocampus of TNiK-/- mice. NMDAR-and AMPAR mediated synaptic currents, long-term plasticity (LTP and LTD), and sIPSCs and mIPSCs were normal in the hippocampal CA1 region of TNiK-/-] mice (Fig. 3A-F). We noted, however, that evoked fEPSPs were slightly but significantly enhanced at stronger stimulation intensities compared with wt littermates (Fig. 3B; ...). We also observed a significant increase in PPF ... and a significant decrease in the frequency of AMPAR-mediated mEPSCs in TNiK-/- cells... indicating the probability of neurotransmitter release from presynaptic terminals of excitatory synapses may be reduced in TNiK-/- mice (Fig. 3G).. Experimental description: Mice KO for TNIK are used. Literal from M&M: "Generation of TNiK mutant mice. The targeting vector was constructed using the AB2.2 genomicDNABAC clone. The vector containing 6.9 and 2.9kb of 5' and 3' homology arms, respectively, replaced 2.6kb of TNiK genomic DNA(X28438374 to X28440972; Ensembl Build 55) containing part of exon 6 and 7 that encoded the kinase domain with IRES-lacZ-neo reporter cassette."

Annotated activities:
1. activity of Tnik [direct assay, immunodetection assay, knockout, patch-clamp recording: PMID 23035106]
   part of: regulation of neurotransmitter receptor localization to postsynaptic specialization membrane (occurs in glutamatergic synapse (part of hippocampal formation)) [PMID 23035106]

Gene products: Tnik